Relations of Homo sapiens PALLD-AS1 in Comparative Toxicogenomics Database, through Pathway Commons

PALLD-AS1 is affected by gold molecular entity [PMID 34973136].